Organism: Homo sapiens
Source: DisGeNet, disease

Members (11):
- ALDH1A1, ATF6, CPED1, H4C4, HLA-DQB1, KLRC2, KRT73, MSL3B, PRNP, SRD5A3, TUBB2A

Category: Creutzfeldt-Jakob Disease, Familial